Relations of Homo sapiens RPL21P20 in Comparative Toxicogenomics Database, through Pathway Commons

RPL21P20 is affected by chloropicrin [PMID 26352163].